Ortholog: DnaJ homolog subfamily C member 1
KEGG ortholog K09521
Symbol: DNAJC1

Pathways:
Protein processing in endoplasmic reticulum (map04141)

Functional classification:
KEGG Orthology (KO) > Brite Hierarchies > Protein families: genetic information processing > Chaperones and folding catalysts
Chaperones and folding catalysts > Heat shock proteins > HSP40 / DNAJ

Genes in model organisms:
Homo sapiens (human): DNAJC1
Mus musculus (house mouse): Dnajc1
Drosophila melanogaster (fruit fly): CG7556
Caenorhabditis elegans (nematode): F54F2.9
Rattus norvegicus (rat): Dnajc1
Danio rerio (zebrafish): dnajc1

References:
Kroczynska B et al. BIP co-chaperone MTJ1/ERDJ1 interacts with inter-alpha-trypsin inhibitor heavy chain 4. Biochem Biophys Res Commun 338:1467-77 (2005) doi:10.1016/j.bbrc.2005.10.101
